# The Dentilisin (Dentilisin) Family (TC 9.B.355)

Transporter Classification Database family. Class 9: Incompletely Characterized Transport Systems; subclass 9.B: Putative transport proteins.

The Dentilisin (Dentilisin) Family The Treponema denticola outer membrane lipoprotein-protease complex (Dentilisin) contributes to periodontal disease by degrading extracellular matrix components and disrupting intercellular host signaling pathways (Godovikova et al. 2011). prcB, located upstream of and cotranscribed with prcA and prtP, encodes a 22-kDa lipoprotein that interacts with PrtP and is required for its activity. PrcB migrates in native gels as part of a >400-kDa complex that includes PrtP and PrcA, as well as the major outer sheath protein Msp. Though it lacks the canonical ribosome binding site present upstream of both prcA and prtP, PrcB is present at levels similar to those of PrtP in whole-cell extracts. Immunofluorescence microscopy demonstrated cell surface exposure of the mature forms of PrtP, PrcA1, PrcB, and Msp. The 16-kDa N-terminal acylated fragment of PrtP (predicted to be released during activation of PrtP) was present in cell extracts but was detected neither in the purified active protease complex nor on the cell surface. PrcA2, detectable on the surface of Msp-deficient cells but not that of wild-type cells, coimmunoprecipitated with Msp. These results indicate that PrcB is a component of the outer membrane lipoprotein protease complex and that the Msp and PrcA2 interaction may mediate formation of a high-molecular-weight outer membrane complex (Godovikova et al. 2011).